MNXR158161: reaction in the MetaNetX namespace

Reaction: Hexadecenoic acid + 7 FAD + ATP + 8 CoA + 7 NAD(+) = 7 NADH + 8 acetyl-CoA + 7 FADH2 + diphosphate + AMP
Not balanced or not checked.
Compounds:
- Hexadecenoic acid (MNXM1093163; biggM:hexedecacid)
- FAD (MNXM1364149; chebi:57692), C27H33N9O15P2, charge 0, SMILES CC1=CC2=C(C=C1C)N(C[C@H](O)[C@H](O)[C@H](O)COP(=O)(O)OP(=O)(O)OC[C@H]1O[C@@H](N3C=NC4=C3N=CN=C4N)[C@H](O)[C@@H]1O)C1=NC(=O)NC(=O)C1=N2
- ATP (MNXM3; chebi:30616), C10H12N5O13P3, charge -4, SMILES NC1=NC=NC2=C1N=CN2[C@@H]1O[C@H](COP(=O)([O-])OP(=O)([O-])OP(=O)([O-])[O-])[C@@H](O)[C@H]1O
- CoA (MNXM727276; chebi:57287), C21H32N7O16P3S, charge -4, SMILES CC(C)(COP(=O)([O-])OP(=O)([O-])OC[C@H]1O[C@@H](N2C=NC3=C2N=CN=C3N)[C@H](O)[C@@H]1OP(=O)([O-])[O-])[C@@H](O)C(=O)NCCC(=O)NCCS
- NAD(+) (MNXM8; chebi:57540), C21H26N7O14P2, charge -1, SMILES NC(=O)C1=CC=C[N+]([C@@H]2O[C@H](COP(=O)([O-])OP(=O)([O-])OC[C@H]3O[C@@H](N4C=NC5=C4N=CN=C5N)[C@H](O)[C@@H]3O)[C@@H](O)[C@H]2O)=C1
- NADH (MNXM10; chebi:57945), C21H27N7O14P2, charge -2, SMILES NC(=O)C1=CN([C@@H]2O[C@H](COP(=O)([O-])OP(=O)([O-])OC[C@H]3O[C@@H](N4C=NC5=C4N=CN=C5N)[C@H](O)[C@@H]3O)[C@@H](O)[C@H]2O)C=CC1
- acetyl-CoA (MNXM1104266; chebi:57288), C23H34N7O17P3S, charge -4, SMILES CC(=O)SCCNC(=O)CCNC(=O)[C@H](O)C(C)(C)COP(=O)([O-])OP(=O)([O-])OC[C@H]1O[C@@H](N2C=NC3=C2N=CN=C3N)[C@H](O)[C@@H]1OP(=O)([O-])[O-]
- FADH2 (MNXM1105762; chebi:58307), C27H33N9O15P2, charge -2, SMILES CC1=CC2=C(C=C1C)N(C[C@H](O)[C@H](O)[C@H](O)COP(=O)([O-])OP(=O)([O-])OC[C@H]1O[C@@H](N3C=NC4=C3N=CN=C4N)[C@H](O)[C@@H]1O)C1=C(N2)C(=O)NC(=O)N1
- diphosphate (MNXM11; chebi:33019), HO7P2, charge -3, SMILES [H]OP(=O)([O-])OP(=O)([O-])[O-]
- AMP (MNXM728294; chebi:456215), C10H12N5O7P, charge -2, SMILES NC1=NC=NC2=C1N=CN2[C@@H]1O[C@H](COP(=O)([O-])[O-])[C@@H](O)[C@H]1O

The same reaction in each source database:
- BiGG HEXEDECACID: 8 Acetyl-CoA + AMP C10H12N5O7P + 7 Flavin adenine dinucleotide reduced + 7 Nicotinamide adenine dinucleotide - reduced + Diphosphate = ATP C10H12N5O13P3 + 8 Coenzyme A + 7 Flavin adenine dinucleotide oxidized + 7 Nicotinamide adenine dinucleotide + Hexadecenoic acid
